RHEA:75335: bromide(in) + chloride(out) = bromide(out) + chloride(in)

Left side:
- bromide (inside): CHEBI:15858; formula Br, charge -1; SMILES [Br-]
- chloride (outside): CHEBI:17996; formula Cl, charge -1; SMILES [Cl-]
Right side:
- bromide (outside): CHEBI:15858; formula Br, charge -1; SMILES [Br-]
- chloride (inside): CHEBI:17996; formula Cl, charge -1; SMILES [Cl-]
Reaction SMILES (left to right): [Br-].[Cl-]>>[Br-].[Cl-]
Status: approved, transport across a membrane, chemically balanced.

Enzymes curated in Swiss-Prot (7 proteins, 7 organisms):
- Mus musculus (Mouse): Slc26a2, Sulfate transporter (Q62273; experimental; PMID:22190686)
- Bos taurus (Bovine): SLC26A2, Sulfate transporter (Q9BEG8; by similarity)
- Bubalus bubalis (Domestic water buffalo): SLC26A2, Sulfate transporter (Q69DJ1; by similarity)
- Equus caballus (Horse): SLC26A2, Sulfate transporter (Q65AC2; by similarity)
- Homo sapiens (Human): SLC26A2, Sulfate transporter (P50443; by similarity)
- Ovis aries (Sheep): SLC26A2, Sulfate transporter (Q9GJY3; by similarity)
- Rattus norvegicus (Rat): Slc26a2, Sulfate transporter (O70531; by similarity)

Literature: PMID:22190686
